Histidine Biosynthesis in Methanococcus maripaludis
Subsystem of Richards2016 - Genome-scale metabolic reconstruction of Methanococcus maripaludis (iMR539) (BioModels BIOMD0000001099), a genome-scale metabolic model of Methanococcus maripaludis. It holds 11 reactions and 13 genes.

- 2-Oxoglutarate + L-histidinol-phosphate <-> L-Glutamate + imidazole acetol-phosphate in the cytosol. 5-Amino-2-oxopentanoate:2-oxoglutarate aminotransferase (EC 2.6.1.9), encoded by MMP1216 and MMP1527.
- L-Aspartate + GTP + IMP -> 2 H+ + Phosphate + Adenylosuccinate + GDP in the cytosol. IMP:L-aspartate ligase (GDP-forming) (EC 6.3.4.4), encoded by MMP1432.
- ATP + PRPP -> PPi + Phosphoribosyl-ATP in the cytosol. 1-(5-Phospho-D-ribosyl)-ATP:pyrophosphate phosphoribosyl-transferase (EC 2.4.2.17), encoded by MMP0947.
- H2O + Phosphoribosyl-ATP -> PPi + Phosphoribosyl-AMP in the cytosol. Phosphoribosyl-ATP pyrophosphohydrolase (EC 3.6.1.31), encoded by MMP0280 and MMP0051.
- H2O + Phosphoribosyl-AMP <-> phosphoribosylformiminoaicar-phosphate in the cytosol. 1-(5-phospho-D-ribosyl)-AMP 1,6-hydrolase (EC 3.5.4.19), encoded by MMP0280 and MMP0051.
- phosphoribosylformiminoaicar-phosphate <-> phosphoribulosylformimino-AICAR-phosphate in the cytosol. N-(5'-Phospho-D-ribosylformimino)-5-amino-1- (EC 5.3.1.16), encoded by MMP0417.
- L-Glutamine + phosphoribulosylformimino-AICAR-phosphate -> H+ + L-Glutamate + AICAR + D-erythro-imidazol-glycerol-phosphate in the cytosol. Imidazole-glycerol-3-phosphate synthase (EC 2.4.2.-, 4.1.3.-, 4.3.2.10), encoded by (MMP0256 or MMP1082) and (MMP1722 or MMP1083).
- D-erythro-imidazol-glycerol-phosphate -> H2O + imidazole acetol-phosphate in the cytosol. D-erythro-1-(Imidazol-4-yl)glycerol 3-phosphate hydro-lyase (EC 4.2.1.19), encoded by MMP0548.
- H2O + L-histidinol-phosphate -> H+ + Phosphate + L-Histidinol in the cytosol. L-Histidinol-phosphate phosphohydrolase (EC 3.1.3.15), encoded by MMP0548.
- NAD + L-Histidinol <-> H+ + NADH + L-Histidinal in the cytosol. L-Histidinol:NAD+ oxidoreductase (EC 1.1.1.23), encoded by MMP0968.
- H2O + NAD + L-Histidinal -> 2 H+ + NADH + L-Histidine in the cytosol. L-Histidinal:NAD+ oxidoreductase (EC 1.1.1.23), encoded by MMP0968.

Genes: MMP0280, MMP0051, MMP0417, MMP1216, MMP1527, MMP0968, MMP0548, MMP1432, MMP0947, MMP0256, MMP1082, MMP1722, MMP1083